1,3-dinitropyrene
Mus musculus, Comparative Toxicogenomics Database, MeSH C037413

1,3-dinitropyrene results in increased phosphorylation of protein:
- Bad, Mapk8, Trp53 (PMID 17240030)

1,3-dinitropyrene results in decreased expression of protein:
- Bcl2l1, Bid (PMID 17240030)

1,3-dinitropyrene results in decreased phosphorylation of protein:
- Bad (PMID 17240030)

1,3-dinitropyrene results in increased expression of protein:
- Cyp1a1 (PMID 17240030)

1,3-dinitropyrene affects the localization of protein:
- Trp53 (PMID 17240030)

Interactions in context:
- 1,3-dinitropyrene results in increased phosphorylation of and results in increased activity of AKT1 protein (PMID 17240030)
- 1,3-dinitropyrene results in increased cleavage of and results in increased activity of CASP3 protein (PMID 17240030)
- 1,3-dinitropyrene results in increased cleavage of and results in increased activity of CASP8 protein (PMID 17240030)
